RHEA:63328: 2-(9Z-octadecenoyl)-glycerol + ATP = 2-(9Z-octadecenoyl)-sn-glycero-3-phosphate + ADP + H(+)

Left side:
- 2-(9Z-octadecenoyl)-glycerol [2-oleoylglycerol]: CHEBI:73990; formula C21H40O4, charge 0; SMILES CCCCCCCC/C=C\CCCCCCCC(=O)OC(CO)CO
- ATP [ATP(4−)]: CHEBI:30616; formula C10H12N5O13P3, charge -4; SMILES Nc1ncnc2c1ncn2[C@@H]1O[C@H](COP(=O)([O-])OP(=O)([O-])OP(=O)([O-])[O-])[C@@H](O)[C@H]1O
Right side:
- 2-(9Z-octadecenoyl)-sn-glycero-3-phosphate [2-oleoyl-sn-glycero-3-phosphate(2−)]: CHEBI:77593; formula C21H39O7P, charge -2; SMILES CCCCCCCC/C=C\CCCCCCCC(=O)O[C@H](CO)COP(=O)([O-])[O-]
- ADP [ADP(3−)]: CHEBI:456216; formula C10H12N5O10P2, charge -3; SMILES Nc1ncnc2c1ncn2[C@@H]1O[C@H](COP(=O)([O-])OP(=O)([O-])[O-])[C@@H](O)[C@H]1O
- H(+) [hydron]: CHEBI:15378; formula H, charge 1; SMILES [H+]
Reaction SMILES (left to right): CCCCCCCC/C=C\CCCCCCCC(=O)OC(CO)CO.NC1=NC=NC2=C1N=CN2[C@@H]1O[C@H](COP(=O)([O-])OP(=O)([O-])OP(=O)([O-])[O-])[C@@H](O)[C@H]1O>>CCCCCCCC/C=C\CCCCCCCC(=O)O[C@H](CO)COP(=O)([O-])[O-].NC1=NC=NC2=C1N=CN2[C@@H]1O[C@H](COP(=O)([O-])OP(=O)([O-])[O-])[C@@H](O)[C@H]1O.[H+]
Status: approved, chemically balanced.
Gene Ontology function: GO:0047620 acylglycerol kinase activity
Specific form of: a 2-acylglycerol + ATP = a 2-acyl-sn-glycerol 3-phosphate + ADP + H(+) (RHEA:39847)

Enzymes curated in Swiss-Prot (5 proteins, 5 organisms):
- Homo sapiens (Human): DGKA, Diacylglycerol kinase alpha (P23743; physiological direction left-to-right; experimental; PMID:2175712)
- Bos taurus (Bovine): DGKA, Diacylglycerol kinase alpha (A0JN54; physiological direction left-to-right; by similarity)
- Mus musculus (Mouse): Dgka, Diacylglycerol kinase alpha (O88673; physiological direction left-to-right; by similarity)
- Rattus norvegicus (Rat): Dgka, Diacylglycerol kinase alpha (P51556; physiological direction left-to-right; by similarity)
- Sus scrofa (Pig): DGKA, Diacylglycerol kinase alpha (P20192; physiological direction left-to-right; by similarity)

Literature: PMID:2175712
